# Nrxn3
Organism: Mus musculus
Protein name: Neurexin-3

Ligands in cell-cell communication lists:
- Nlgn1 (Neuroligin-1): listed by Baccin 2020, Cain 2020, CellTalkDB, ConnectomeDB2025, NicheNet v1, OmniPath ligrecextra, Skelly 2018; inferred from the human pair; membrane ligand; curators' verdict: not expressed; PMID 8576240
- Nlgn2 (Neuroligin-2): listed by Baccin 2020, Cain 2020, CellTalkDB, ConnectomeDB2025, NicheNet v1, OmniPath ligrecextra, Skelly 2018; inferred from the human pair; membrane ligand; curators' verdict: not expressed; PMID 8576240
- Nxph1 (Neurexophilin-1): listed by Baccin 2020, Cain 2020, CellTalkDB, ConnectomeDB2025, NicheNet v1, OmniPath ligrecextra, Skelly 2018; inferred from the human pair; secreted ligand; curators' verdict: not expressed; PMID 9856994, 31566781
- Nxph3 (Neurexophilin-3): listed by Baccin 2020, Cain 2020, CellTalkDB, ConnectomeDB2025, NicheNet v1, OmniPath ligrecextra, Skelly 2018; inferred from the human pair; secreted ligand; curators' verdict: not expressed; PMID 9856994, 31566781
- Nlgn3 (Neuroligin-3): listed by Baccin 2020, Cain 2020, CellTalkDB, ConnectomeDB2025, NicheNet v1, Skelly 2018; inferred from the human pair; membrane ligand; curators' verdict: not expressed; PMID 8576240
- Adgrl1 (Adhesion G protein-coupled receptor L1): listed by ConnectomeDB2025; inferred from the human pair; PMID 22262843
- Afdn (Afadin): listed by CellTalkDB; PMID 9707552
- C1ql2 (Complement C1q-like protein 2): listed by ConnectomeDB2025; PMID 38358390
- Cbln1 (Cerebellin-1): listed by ConnectomeDB2025; PMID 36205393
- Cbln2 (Cerebellin-2): listed by ConnectomeDB2025; PMID 36205393
- Clstn3 (Calsyntenin-3): listed by ConnectomeDB2025; PMID 32434929
- Dag1 (Dystroglycan 1): listed by ConnectomeDB2025; PMID 36997523
- Lrrtm1 (Leucine-rich repeat transmembrane neuronal protein 1): listed by ConnectomeDB2025; inferred from the human pair; PMID 20519524
- Lrrtm2 (Leucine-rich repeat transmembrane neuronal protein 2): listed by ConnectomeDB2025; inferred from the human pair; PMID 20519524
- Ptprt (Receptor-type tyrosine-protein phosphatase T): listed by NicheNet v1; predicted